A human disease entry

## Genes
  FUCA1 (alpha-L-fucosidase 1)

## Pathways
  Lysosome (hsa04142)
  Other glycan degradation (hsa00511)

This disease is Fucosidosis.
KEGG disease H00141
Category: Inherited metabolic disorder, Lysosomal disease

Fucosidosis is an autosomal recessive lysosomal storage disease caused by deficient activity of alpha fucosidase. The enzymatic defect results in the accumulation of a variety of fucose-rich storage products of glycoproteins and glycolipids in many organs. The disease is classified into two types: type 1 for severe phenotypes and type 2 for milder phenotypes.

## Parent group
  Glycoproteinoses
  Lysosomal storage disease

## Classification
  Human diseases in ICD-11 classification > 05 Endocrine, nutritional or metabolic diseases > Metabolic disorders > Inborn errors of metabolism > 5C56  Lysosomal diseases

## Cross-references
  ICD-11: 5C56.21
  MeSH: D005645
  OMIM: 230000

## References
  Winchester B. Lysosomal metabolism of glycoproteins. Glycobiology 15:1R-15R (2005) doi:10.1093/glycob/cwi041
  Michalski JC and Klein A. Glycoprotein lysosomal storage disorders: alpha- and beta-mannosidosis, fucosidosis and alpha-N-acetylgalactosaminidase deficiency. Biochim Biophys Acta 1455:69-84 (1999) doi:10.1016/S0925-4439(99)00077-0
  Willems PJ et al. Spectrum of mutations in fucosidosis. Eur J Hum Genet 7:60-7 (1999) doi:10.1038/sj.ejhg.5200272
  Galluzzi P et al. MR brain imaging of fucosidosis type I. AJNR Am J Neuroradiol 22:777-80 (2001)
  Abdallah C et al. Anesthesia for fucosidosis. Paediatr Anaesth 17:994-7 (2007) doi:10.1111/j.1460-9592.2007.02269.x
